OptFlux repository model iAL1006: Glutathione metabolism
Organism: an organism that the file does not name
8 reactions and 13 genes.

reaction | equation | compartment | EC | gene rule | PMID
r0794: gamma-L-glutamyl-L-cysteine:glycine ligase (ADP-forming) | gamma-L-glutamyl-L-cysteine_C8H14N2O5S + glycine_C2H5NO2 + ATP_C10H16N5O13P3 => phosphate_H3O4P + glutathione_C10H17N3O6S + ADP_C10H15N5O10P2 | cytosol | 6.3.2.3 | Pc21g17790 | -
r0795: gamma-glutamyltranspeptidase | H2O_H2O + glutathione_C10H17N3O6S => L-glutamate_C5H9NO4 + L-cysteinylglycine_C5H10N2O3S | cytosol | 2.3.2.2 | Pc21g09300 or Pc22g03740 | -
r0798: L-cysteinylglycine dipeptidase | H2O_H2O + L-cysteinylglycine_C5H10N2O3S => glycine_C2H5NO2 + L-cysteine_C3H7NO2S | cytosol | 3.4.11.2 | Pc18g03470 or Pc22g11170 | -
r0793: L-glutamate:L-cysteine gamma-ligase (ADP-forming) | L-glutamate_C5H9NO4 + ATP_C10H16N5O13P3 + L-cysteine_C3H7NO2S => phosphate_H3O4P + gamma-L-glutamyl-L-cysteine_C8H14N2O5S + ADP_C10H15N5O10P2 | cytosol | 6.3.2.2 | Pc13g15380 | -
r0800: gamma-glutamylcyclotransferase | gamma-L-glutamyl-L-cysteine_C8H14N2O5S => 5-oxo-L-proline_C5H7NO3 + L-cysteine_C3H7NO2S | cytosol | 2.3.2.4 | - | -
r0796: 5-oxo-L-proline amidohydrolase (ATP-hydrolysing) | 2 H2O_H2O + 5-oxo-L-proline_C5H7NO3 + ATP_C10H16N5O13P3 => phosphate_H3O4P + L-glutamate_C5H9NO4 + ADP_C10H15N5O10P2 | cytosol | 3.5.2.9 | (((Pc20g12120 or Pc13g05510) or Pc22g00290) or Pc22g16680) or Pc22g23330 | -
r0799: glutathione:hydrogen-peroxide oxidoreductase | H2O2_H2O2 + 2 glutathione_C10H17N3O6S => 2 H2O_H2O + oxidized glutathione_C20H32N6O12S2 | cytosol | 1.11.1.9 | Pc18g01780 | -
r0797: glutathione:NADP+ oxidoreductase | oxidized glutathione_C20H32N6O12S2 + NADPH_C21H30N7O17P3 => NADP(+)_C21H28N7O17P3 + 2 glutathione_C10H17N3O6S | cytosol | 1.8.1.7 | Pc16g13280 | -

Genes: Pc21g17790, Pc13g15380, Pc20g12120, Pc13g05510, Pc22g00290, Pc22g16680, Pc22g23330, Pc21g09300, Pc22g03740, Pc18g03470, Pc22g11170, Pc16g13280, Pc18g01780